Nucleotide Metabolism in Komagataella pastoris
Subsystem of Torres2019 - Contextualized P. pastoris GSMM under glucose growth and various oxygenation levels (BioModels MODEL1910040001), a genome-scale metabolic model of Komagataella pastoris. It holds 158 reactions and 67 genes.

- ATP + dIDP <=> ADP + dITP in the cytosol. nucleoside-diphosphate kinase (ATP:dIDP) (EC 2.7.4.6), encoded by COBRAProtein38 [PAS_chr2-2_0059].
- H2O + CMP => alpha-D-Ribose 5-phosphate + Cytosine in the cytosol. CMP nucleosidase (EC 3.2.2.10), no gene assigned.
- H2O + H+ + Cytosine => Ammonium + Uracil in the cytosol. Cytosine deaminase (EC 3.5.4.1), encoded by COBRAProtein736 [PAS_chr2-1_0047].
- Phosphate + Uridine <=> Uracil + alpha-D-Ribose 1-phosphate in the cytosol. pyrimidine-nucleoside phosphorylase (uracil) (EC 2.4.2.2), no gene assigned.
- Phosphate + Adenosine <=> Adenine + alpha-D-Ribose 1-phosphate in the cytosol. purine-nucleoside phosphorylase (Adenosine) (EC 2.4.2.1), encoded by COBRAProtein251 [PAS_chr1-1_0132].
- Adenine + 5-Phospho-alpha-D-ribose 1-diphosphate => Diphosphate + AMP in the cytosol. adenine phosphoribosyltransferase (EC 2.4.2.7), encoded by COBRAProtein655 [PAS_chr3_1138].
- Phosphate + Deoxyadenosine <=> Adenine + 2-Deoxy-D-ribose 1-phosphate in the cytosol. purine-nucleoside phosphorylase (Deoxyadenosine) (EC 2.4.2.1), encoded by COBRAProtein251 [PAS_chr1-1_0132].
- Phosphate + Thymidine <=> 2-Deoxy-D-ribose 1-phosphate + Thymine in the cytosol. thymidine phosphorylase (EC 2.4.2.4), encoded by COBRAProtein251 [PAS_chr1-1_0132].
- Uracil + 2-Deoxy-D-ribose 1-phosphate => Phosphate + Deoxyuridine in the cytosol. deoxyuridine phosphorylase (EC 2.4.2.1), encoded by COBRAProtein251 [PAS_chr1-1_0132].
- ATP + Deoxyuridine => H+ + ADP + dUMP in the cytosol. deoxyuridine kinase (ATP:Deoxyuridine) (EC 2.7.1.145, 2.7.1.21), no gene assigned.
- H2O + dUMP => Phosphate + Deoxyuridine in the cytosol. 5'-nucleotidase (dUMP) (EC 3.1.3.5), no gene assigned.
- H2O + H+ + dCMP <=> Ammonium + dUMP in the cytosol. dCMP deaminase (EC 3.5.4.12), encoded by COBRAProtein169 [PAS_chr1-1_0163].
- 5,10-Methylenetetrahydrofolate + dUMP => 7,8-Dihydrofolate + dTMP in the cytosol. thymidylate synthase (EC 2.1.1.45), encoded by COBRAProtein955 [PAS_chr3_0996].
- H2O + dTMP => Phosphate + Thymidine in the cytosol. 5'-nucleotidase (dTMP) (EC 3.1.3.5), no gene assigned.
- ATP + Thymidine => H+ + ADP + dTMP in the cytosol. thymidine kinase (ATP:thymidine) (EC 2.7.1.21), no gene assigned.
- ATP + dTMP => ADP + dTDP in the cytosol. dTMP kinase (EC 2.7.4.9, 2.7.4.12), encoded by COBRAProtein759 [PAS_chr3_0262].
- H2O + dTDP => H+ + Phosphate + dTMP in the cytosol. nucleoside-diphosphatase (dTDP) (EC 3.6.1.5), encoded by COBRAProtein39 [PAS_chr1-1_0063].
- ATP + dTDP => ADP + dTTP in the cytosol. nucleoside-diphosphate kinase (ATP:dTDP) (EC 2.7.4.6), encoded by COBRAProtein38 [PAS_chr2-2_0059].
- H2O + dTTP => H+ + Phosphate + dTDP in the cytosol. nucleoside-triphosphatase (dTTP) (EC 3.6.1.5), encoded by COBRAProtein39 [PAS_chr1-1_0063].
- ATP + dUMP <=> ADP + dUDP in the cytosol. uridylate kinase (dUMP) (EC 2.7.4.4, 2.7.4.9), encoded by COBRAProtein759 [PAS_chr3_0262] or COBRAProtein268 [PAS_chr2-1_0543].
- ATP + dUDP <=> ADP + dUTP in the cytosol. nucleoside-diphosphate kinase (ATP:dUDP) (EC 2.7.4.6), encoded by COBRAProtein38 [PAS_chr2-2_0059].
- H2O + dUTP => Diphosphate + H+ + dUMP in the cytosol. dUTP diphosphatase (EC 3.6.1.19, 3.6.1.23), encoded by COBRAProtein473 [PAS_chr3_1255] or COBRAProtein760 [PAS_chr2-1_0478].
- Phosphate + Guanosine <=> alpha-D-Ribose 1-phosphate + Guanine in the cytosol. purine-nucleoside phosphorylase (Guanosine) (EC 2.4.2.1), encoded by COBRAProtein251 [PAS_chr1-1_0132].
- H2O + H+ + Guanine => Ammonium + Xanthine in the cytosol. guanine deaminase (EC 3.5.4.3), encoded by COBRAProtein811 [PAS_chr1-4_0524].
- 5-Phospho-alpha-D-ribose 1-diphosphate + Xanthine => Diphosphate + Xanthosine 5'-phosphate in the cytosol. xanthine phosphoribosyltransferase (EC 2.4.2.22), encoded by COBRAProtein271 [PAS_chr2-1_0681].
- H2O + Xanthosine 5'-phosphate => Phosphate + Xanthosine in the cytosol. 5'-nucleotidase (XMP) (EC 3.1.3.5), no gene assigned.
- Phosphate + Xanthosine => alpha-D-Ribose 1-phosphate + Xanthine in the cytosol. purine-nucleoside phosphorylase (Xanthosine) (EC 2.4.2.1), encoded by COBRAProtein251 [PAS_chr1-1_0132].
- Phosphate + Inosine <=> alpha-D-Ribose 1-phosphate + Hypoxanthine in the cytosol. purine-nucleoside phosphorylase (Inosine) (EC 2.4.2.1), encoded by COBRAProtein251 [PAS_chr1-1_0132].
- H2O + NAD+ + Hypoxanthine => H+ + NADH + Xanthine in the cytosol. hypoxanthine dehydrogenase (EC 1.17.1.4), encoded by COBRAProtein411 [PAS_chr2-2_0112].
- H2O + NAD+ + Xanthine => H+ + NADH + Urate in the cytosol. xanthine dehydrogenase (EC 1.17.1.4), encoded by COBRAProtein411 [PAS_chr2-2_0112].
- H2O + Oxygen + Urate => H2O2 + 5-Hydroxyisourate in the cytosol. Urate:oxygen oxidoreductase (EC 1.7.3.3), encoded by COBRAProtein512 [PAS_chr2-2_0279].
- H2O + 5-Hydroxyisourate => 5-Hydroxy-2-oxo-4-ureido-2,5-dihydro-1H-imidazole-5-carboxylate in the cytosol. 5-hydroxyisourate amidohydrolase (EC 3.5.2.17), encoded by COBRAProtein547 [PAS_chr1-4_0329].
- H+ + 5-Hydroxy-2-oxo-4-ureido-2,5-dihydro-1H-imidazole-5-carboxylate => CO2 + (R)(-)-Allantoin in the cytosol. Spontaneous, no gene assigned.
- (R)(-)-Allantoin => Allantoin in the cytosol. S)(+)-Allantoin racemase (EC 5.1.99.3), no gene assigned.
- H2O + Oxygen + Hypoxanthine => H2O2 + Xanthine in the cytosol. Hypoxanthine:oxygen oxidoreductase (EC 1.17.3.2), encoded by COBRAProtein411 [PAS_chr2-2_0112].
- 5-Phospho-alpha-D-ribose 1-diphosphate + Hypoxanthine => Diphosphate + IMP in the cytosol. hypoxanthine phosphoribosyltransferase (Hypoxanthine) (EC 2.4.2.8), encoded by COBRAProtein271 [PAS_chr2-1_0681] or COBRAProtein812 [PAS_chr3_0887].
- H2O + IMP => Phosphate + Inosine in the cytosol. 5'-nucleotidase (IMP) (EC 3.1.3.5), no gene assigned.
- ATP + Inosine => H+ + ADP + IMP in the cytosol. insosine kinase (EC 2.7.1.73), no gene assigned.
- IMP + GTP + L-Aspartate => 2 H+ + Phosphate + GDP + N6-(1,2-Dicarboxyethyl)-AMP in the cytosol. adenylosuccinate synthase (EC 6.3.4.4), encoded by COBRAProtein658 [PAS_chr4_0613].
- N6-(1,2-Dicarboxyethyl)-AMP => AMP + Fumarate in the cytosol. adenylsuccinate lyase (EC 4.3.2.2), encoded by COBRAProtein657 [PAS_chr2-2_0329].
- Fumarate + (S)-Dihydroorotate => Succinate + Orotate in the cytosol. Fumarate dependent DHORD (EC 1.3.98.1), encoded by COBRAProtein280 [PAS_chr2-2_0021].
- 5-Phospho-alpha-D-ribose 1-diphosphate + Orotate => Diphosphate + Orotidine 5'-phosphate in the cytosol. orotate phosphoribosyltransferase (EC 2.4.2.10), encoded by COBRAProtein866 [PAS_chr3_1197].
- H+ + Orotidine 5'-phosphate => CO2 + UMP in the cytosol. orotidine-5'-phosphate decarboxylase (EC 4.1.1.23), encoded by COBRAProtein861 [PAS_chr3_0381].
- H2O + UMP => Phosphate + Uridine in the cytosol. 5'-nucleotidase (UMP) (EC 3.1.3.5), encoded by COBRAProtein237 [PAS_chr1-3_0130].
- ATP + Uridine => H+ + ADP + UMP in the cytosol. uridine kinase (ATP:Uridine) (EC 2.7.1.48), encoded by COBRAProtein374 [PAS_chr2-1_0770].
- ATP + UMP => ADP + UDP in the cytosol. UMP kinase (EC 2.7.4.4, 2.7.4.14, 2.7.4.22), encoded by COBRAProtein268 [PAS_chr2-1_0543].
- GTP + Uridine => H+ + UMP + GDP in the cytosol. uridine kinase (GTP:Uridine) (EC 2.7.1.48), encoded by COBRAProtein374 [PAS_chr2-1_0770].
- H2O + NAD+ + IMP => H+ + NADH + Xanthosine 5'-phosphate in the cytosol. IMP dehydrogenase (EC 1.1.1.205), no gene assigned.
- H2O + L-Glutamine + ATP + Xanthosine 5'-phosphate => Diphosphate + 2 H+ + L-Glutamate + AMP + GMP in the cytosol. GMP synthase (EC 6.3.5.2), encoded by COBRAProtein803 [PAS_chr1-3_0191].
- GMP + dATP => GDP + dADP in the cytosol. guanylate kinase (GMP:dATP) (EC 2.7.4.8), encoded by COBRAProtein193 [PAS_chr2-2_0219].
- ADP + dADP => ATP + dAMP in the cytosol. deoxyadenylate kinase (EC 2.7.4.3), encoded by COBRAProtein121 [PAS_chr3_0257].
- H2O + dAMP => Phosphate + Deoxyadenosine in the cytosol. 5'-nucleotidase (dAMP) (EC 3.1.3.5), no gene assigned.
- H2O + H+ + Deoxyadenosine => Ammonium + Deoxyinosine in the cytosol. Deoxyadenosine deaminase (EC 3.5.4.4), no gene assigned.
- Phosphate + Deoxyinosine => Hypoxanthine + 2-Deoxy-D-ribose 1-phosphate in the cytosol. purine-nucleoside phosphorylase (Deoxyinosine) (EC 2.4.2.1), encoded by COBRAProtein251 [PAS_chr1-1_0132].
- ATP + dADP <=> ADP + dATP in the cytosol. nucleoside-diphosphate kinase (ATP:dADP) (EC 2.7.4.6), encoded by COBRAProtein38 [PAS_chr2-2_0059].
- H2O + GMP => Phosphate + Guanosine in the cytosol. 5'-nucleotidase (GMP) (EC 3.1.3.5), no gene assigned.
- ATP + Guanosine => H+ + ADP + GMP in the cytosol. guanosine kinase (EC 2.7.1.73), no gene assigned.
- ATP + GMP <=> ADP + GDP in the cytosol. guanylate kinase (GMP:ATP) (EC 2.7.4.8), encoded by COBRAProtein193 [PAS_chr2-2_0219].
- 5-Phospho-alpha-D-ribose 1-diphosphate + Guanine => Diphosphate + GMP in the cytosol. guanine phosphoribosyltransferase (EC 2.4.2.7), encoded by COBRAProtein812 [PAS_chr3_0887].
- alpha-D-Ribose 5-phosphate + Uracil <=> H2O + Pseudouridine 5'-phosphate in the cytosol. yUMP synthetase (EC 4.2.1.70), encoded by COBRAProtein273 [PAS_chr1-4_0212] or COBRAProtein272 [PAS_chr1-3_0271] or COBRAProtein274 [PAS_chr2-1_0067].
- 5-Phospho-alpha-D-ribose 1-diphosphate + Uracil => Diphosphate + UMP in the cytosol. uracil phosphoribosyltransferase (EC 2.4.2.9), encoded by COBRAProtein974 [PAS_chr1-1_0262].
- H2O + dCMP => Phosphate + Deoxycytidine in the cytosol. 5'-nucleotidase (dCMP) (EC 3.1.3.5), no gene assigned.
- H2O + H+ + Deoxycytidine => Ammonium + Deoxyuridine in the cytosol. deoxycytidine deaminase (EC 3.5.4.14), encoded by COBRAProtein170 [PAS_chr3_0726].
- H2O + AMP => Phosphate + Adenosine in the cytosol. 5'-nucleotidase (AMP) (EC 3.1.3.5), no gene assigned.
- ATP + Adenosine => H+ + ADP + AMP in the cytosol. adenosine kinase (EC 2.7.1.20), encoded by COBRAProtein654 [PAS_chr2-2_0162].
- H2O + 2',3'-Cyclic AMP => H+ + AMP 2'-phosphate in the cytosol. Cyclic phosphodiesterase, no gene assigned.
- H2O + 3',5'-Cyclic dAMP => H+ + dAMP in the cytosol. 3',5'-cyclic-nucleotide phosphodiesterase (EC 3.1.4.17), encoded by COBRAProtein102 [PAS_FragB_0008].
- H2O + 1,3-beta-D-Glucan => D-Glucose in the extracellular space. Exo-1,3-beta-glucan glucohydrase (EC 3.2.1.58), encoded by COBRAProtein111 [PAS_chr2-1_0454] or COBRAProtein112 [PAS_chr4_0692].
- ATP + AMP => 2 ADP in the cytosol. adenylate kinase (EC 2.7.4.3), encoded by COBRAProtein121 [PAS_chr3_0257].
- AMP + GTP <=> ADP + GDP in the cytosol. adentylate kinase (GTP) (EC 2.7.4.10, 2.7.4.4), encoded by COBRAProtein121 [PAS_chr3_0257].
- AMP + GTP => ADP + GDP in the mitochondria. adentylate kinase (GTP) (EC 2.7.4.10, 2.7.4.4), encoded by COBRAProtein122 [PAS_chr2-1_0111].
- AMP + ITP <=> ADP + IDP in the mitochondria. adentylate kinase (ITP), mitochondrial (EC 2.7.4.3), encoded by COBRAProtein122 [PAS_chr2-1_0111].
- H2O + AMP => Adenine + alpha-D-Ribose 5-phosphate in the cytosol. AMP nucleosidase (EC 3.2.2.4), encoded by COBRAProtein141 [PAS_c121_0009].
- H+ + ADP + GTP => Phosphate + P1-(5'-adenosyl),P4-(5'-guanosyl) tetraphosphate in the cytosol. ATP adenylyltransferase (EC 2.7.7.53), encoded by COBRAProtein147 [PAS_chr1-1_0323].
- H+ + GDP + GTP => Phosphate + P1,P4-Bis(5'-guanosyl) tetraphosphate in the cytosol. ATP adenylyltransferase (EC 2.7.7.53), encoded by COBRAProtein147 [PAS_chr1-1_0323].
- 2 H2O + ATP => 2 H+ + 2 Phosphate + AMP in the cytosol. ATP diphosphohydrolase (EC 3.6.1.5), encoded by COBRAProtein39 [PAS_chr1-1_0063].
- H2O + ADP => H+ + Phosphate + AMP in the cytosol. nucleoside-diphosphatase (ADP) (EC 3.6.4.9), encoded by COBRAProtein39 [PAS_chr1-1_0063].
- H2O + GDP => Phosphate + H+ + GMP in the Golgi Apparatus. nucleoside-diphosphatase (GDP), Golgi (EC 3.6.1.6), encoded by COBRAProtein234 [PAS_chr4_0021].
- H2O + 3',5'-Cyclic IMP => H+ + IMP in the cytosol. 3',5'-cyclic-nucleotide phosphodiesterase (EC 3.1.4.17), encoded by COBRAProtein102 [PAS_FragB_0008].
- H2O + 3',5'-Cyclic CMP => H+ + CMP in the cytosol. 3',5'-cyclic-nucleotide phosphodiesterase (EC 3.1.4.17), encoded by COBRAProtein102 [PAS_FragB_0008].
- ADP + Reduced thioredoxin => H2O + dADP + Oxidized thioredoxin in the nucleus. ribonucleoside-diphosphate reductase, nuclear (EC 1.17.4.1), encoded by COBRAProtein255 [PAS_chr4_0284] or (COBRAProtein254 [PAS_chr4_0197] and COBRAProtein253 [PAS_chr1-1_0282]).
- Reduced thioredoxin + GDP => H2O + Oxidized thioredoxin + dGDP in the nucleus. ribonucleoside-diphosphate reductase (GDP), nuclear (EC 1.17.4.1), encoded by COBRAProtein255 [PAS_chr4_0284] or (COBRAProtein254 [PAS_chr4_0197] and COBRAProtein253 [PAS_chr1-1_0282]).
- Reduced thioredoxin + CDP => H2O + Oxidized thioredoxin + dCDP in the nucleus. ribonucleoside-diphosphate reductase (CDP), nuclear (EC 1.17.4.1), encoded by COBRAProtein255 [PAS_chr4_0284] or (COBRAProtein254 [PAS_chr4_0197] and COBRAProtein253 [PAS_chr1-1_0282]).
- UDP + Reduced thioredoxin => H2O + Oxidized thioredoxin + dUDP in the nucleus. ribonucleoside-diphosphate reductase (UDP), nuclear (EC 1.17.4.1), encoded by COBRAProtein255 [PAS_chr4_0284] or (COBRAProtein254 [PAS_chr4_0197] and COBRAProtein253 [PAS_chr1-1_0282]).
- ATP + dUMP <=> ADP + dUDP in the nucleus. uridylate kinase (dUMP), nuclear (EC 2.7.4.13, 2.7.4.4, 2.7.4.9), encoded by COBRAProtein268 [PAS_chr2-1_0543].
- H+ + NADPH + Oxidized thioredoxin => NADP + Reduced thioredoxin in the mitochondria. thioredoxin reductase (NADPH) (EC 1.8.1.9), encoded by COBRAProtein266 [PAS_chr2-2_0480] or COBRAProtein255 [PAS_chr4_0284].
- ATP + UMP <=> ADP + UDP in the nucleus. UMP kinase, nuclear (EC 2.7.4.14, 2.7.4.22, 2.7.4.4), encoded by COBRAProtein268 [PAS_chr2-1_0543].
- H2O + UDP => H+ + Phosphate + UMP in the cytosol. nucleoside-diphosphatase (UDP) (EC 3.1.3.2, 3.6.1.5, 3.6.1.6), encoded by COBRAProtein39 [PAS_chr1-1_0063].
- H2O + ADP-ribose => 2 H+ + AMP + alpha-D-Ribose 5-phosphate in the cytosol. ADPribose diphosphatase (EC 3.6.1.13), encoded by COBRAProtein339 [PAS_chr2-1_0760].
- H2O + 3'-Phosphoadenylyl sulfate => Phosphate + Adenosine 5'-phosphosulfate in the cytosol. 3',5'-bisphosphate nucleotidase (paps) (EC 3.1.3.7), encoded by COBRAProtein370 [PAS_chr2-1_0547].
- GTP => Diphosphate + 3',5'-Cyclic GMP in the cytosol. guanylate cyclase (EC 4.6.1.1), encoded by COBRAProtein405 [PAS_chr4_0356].
- H2O + 3',5'-Cyclic GMP => H+ + GMP in the cytosol. 3',5'-cyclic-nucleotide phosphodiesterase (EC 3.1.4.17), encoded by COBRAProtein102 [PAS_FragB_0008].
- H2O + GTP => Phosphate + GDP + H+ in the vacuole. nucleoside-triphosphatase (GTP) (EC 3.6.1.5), encoded by COBRAProtein471 [PAS_chr1-4_0644] or COBRAProtein472 [PAS_chr4_0219].
- H2O + UDP-glucose => 2 H+ + UMP + alpha-D-Glucose 1-phosphate in the cytosol. UDPglucose pyrophosphohydrolase (EC 3.6.1.8), no gene assigned.
- H2O + 3'-Phosphoadenylyl sulfate => 2 H+ + Adenosine 3',5'-bisphosphate + Sulfate in the cytosol. 3'-phosphoadenylyl-sulfate sulfohydrolase; (EC 3.6.1.9), no gene assigned.
- Oxygen + (S)-Dihydroorotate => H2O2 + Orotate in the mitochondria. dihydoorotic acid dehydrogenase (EC 1.3.3.1), encoded by COBRAProtein280 [PAS_chr2-2_0021].
- H2O + GTP => H+ + Phosphate + GDP in the cytosol. nucleoside-triphosphatase (GTP) (EC 3.6.5.3), encoded by COBRAProtein580 [PAS_chr1-4_0015].
- H2O + 1,3-beta-D-Glucan => D-Glucose in the cytosol. Endo-1,3-beta-glucan glucohydrase (EC 3.2.1.58), encoded by COBRAProtein627 [PAS_chr1-4_0082] or COBRAProtein111 [PAS_chr2-1_0454] or COBRAProtein112 [PAS_chr4_0692] or COBRAProtein628 [PAS_chr1-4_0426].
- ATP + AMP <=> 2 ADP in the mitochondria. adenylate kinase, mitochondrial (EC 2.7.4.3), encoded by COBRAProtein122 [PAS_chr2-1_0111].
- ATP => Diphosphate + cAMP in the cytosol. adenylate cyclase (EC 4.6.1.1), encoded by COBRAProtein623 [PAS_chr1-4_0566] or COBRAProtein405 [PAS_chr4_0356].
- H2O + cAMP => H+ + AMP in the cytosol. 3',5'-cyclic-nucleotide phosphodiesterase (EC 3.1.4.17, 3.1.4.53), encoded by COBRAProtein102 [PAS_FragB_0008] or COBRAProtein623 [PAS_chr1-4_0566].
- H2O + H+ + AMP => Ammonium + IMP in the cytosol. Adenosine monophosphate deaminase (EC 3.5.4.6), encoded by COBRAProtein141 [PAS_c121_0009].
- L-Aspartate + Carbamoyl phosphate => H+ + Phosphate + N-Carbamoyl-L-aspartate in the cytosol. aspartate carbamoyltransferase (EC 2.1.3.2), encoded by COBRAProtein686 [PAS_chr2-2_0142].
- H+ + N-Carbamoyl-L-aspartate => H2O + (S)-Dihydroorotate in the cytosol. dihydroorotase (EC 3.5.2.3), encoded by COBRAProtein686 [PAS_chr2-2_0142] or COBRAProtein750 [PAS_chr2-1_0593].
- Ubiquinone-6 [mitochondria] + (S)-Dihydroorotate [cytosol] => Ubiquinol-6 [mitochondria] + Orotate [cytosol]. dihydoorotic acid (ubiquinone-6), irreversible (EC 1.3.3.1), encoded by COBRAProtein280 [PAS_chr2-2_0021].
- Oxygen + (S)-Dihydroorotate => H2O2 + Orotate in the cytosol. dihydoorotic acid dehydrogenase (irreversible) (EC 1.3.99.11), encoded by COBRAProtein280 [PAS_chr2-2_0021].
- H+ + ATP + ADP => Phosphate + P1,P4-Bis(5'-adenosyl) tetraphosphate in the cytosol. ATP adenylyltransferase (EC 2.7.7.53), encoded by COBRAProtein147 [PAS_chr1-1_0323].
- H2O + P1,P4-Bis(5'-adenosyl) tetraphosphate => 2 H+ + 2 ADP in the cytosol. Ap4A hydrolase, reversible (EC 3.6.1.41), encoded by COBRAProtein674 [PAS_chr2-1_0146].
- ATP + CMP <=> ADP + CDP in the cytosol. cytidylate kinase (CMP) (EC 2.7.4.14), encoded by COBRAProtein268 [PAS_chr2-1_0543].
- H2O + CDP => H+ + Phosphate + CMP in the cytosol. nucleoside-diphosphatase (CDP) (EC 3.6.4.9), encoded by COBRAProtein39 [PAS_chr1-1_0063].
- ATP + CDP <=> ADP + CTP in the cytosol. nucleoside-diphosphate kinase (ATP:CDP) (EC 2.7.4.6), encoded by COBRAProtein38 [PAS_chr2-2_0059].
- H2O + CTP => H+ + Phosphate + CDP in the cytosol. nucleoside-triphosphatase (CTP) (EC 3.6.4.9), encoded by COBRAProtein39 [PAS_chr1-1_0063].
- CDP + Reduced thioredoxin => H2O + dCDP + Oxidized thioredoxin in the cytosol. ribonucleoside-diphosphate reductase (CDP) (EC 1.17.4.1), encoded by COBRAProtein255 [PAS_chr4_0284] or (COBRAProtein253 [PAS_chr1-1_0282] and COBRAProtein254 [PAS_chr4_0197]).
- ATP + dCMP <=> ADP + dCDP in the cytosol. cytidylate kinase (dCMP) (EC 2.7.4.14), encoded by COBRAProtein268 [PAS_chr2-1_0543].
- ATP + dCDP <=> ADP + dCTP in the cytosol. nucleoside-diphosphate kinase (ATP:dCDP) (EC 2.7.4.6), encoded by COBRAProtein38 [PAS_chr2-2_0059].
- H2O + H+ + dCTP => Ammonium + dUTP in the cytosol. dCTP deaminase (EC 3.5.4.13), encoded by COBRAProtein169 [PAS_chr1-1_0163].
- H+ + NADPH + Oxidized thioredoxin => NADP + Reduced thioredoxin in the cytosol. thioredoxin reductase (NADPH) (EC 1.8.1.9), encoded by COBRAProtein266 [PAS_chr2-2_0480] or COBRAProtein255 [PAS_chr4_0284].
- ATP + Reduced thioredoxin => H2O + dATP + Oxidized thioredoxin in the cytosol. ribonucleoside-triphosphate reductase (ATP) (EC 1.17.4.2), encoded by COBRAProtein255 [PAS_chr4_0284].
- GTP + Reduced thioredoxin => H2O + dGTP + Oxidized thioredoxin in the cytosol. ribonucleoside-triphosphate reductase (GTP) (EC 1.17.4.2), encoded by COBRAProtein255 [PAS_chr4_0284].
- H2O + dGTP => H+ + Phosphate + dGDP in the cytosol. nucleoside-triphosphatase (dGTP) (EC 3.6.1.15), encoded by COBRAProtein39 [PAS_chr1-1_0063].
- H2O + dGDP => H+ + Phosphate + dGMP in the cytosol. nucleoside-diphosphatase (dGDP) (EC 3.6.1.6), no gene assigned.
- H2O + dGMP => Phosphate + Deoxyguanosine in the cytosol. 5'-nucleotidase (dGMP) (EC 3.1.3.5), no gene assigned.
- Phosphate + Deoxyguanosine => Guanine + 2-Deoxy-D-ribose 1-phosphate in the cytosol. purine-nucleoside phosphorylase (Deoxyguanosine) (EC 2.4.2.1), encoded by COBRAProtein251 [PAS_chr1-1_0132].
- ATP + dGMP <=> ADP + dGDP in the cytosol. deoxyguanylate kinase (dGMP:ATP) (EC 2.7.4.8), encoded by COBRAProtein193 [PAS_chr2-2_0219].
- ATP + dGDP <=> ADP + dGTP in the cytosol. nucleoside-diphosphate kinase (ATP:dGDP) (EC 2.7.4.6), encoded by COBRAProtein38 [PAS_chr2-2_0059] or COBRAProtein855 [PAS_chr2-1_0769].
- H2O + dGTP => Diphosphate + H+ + dGMP in the cytosol. Nucleoside triphosphate pyrophosphorylase (dgtp) (EC 3.6.1.19), encoded by COBRAProtein473 [PAS_chr3_1255].
- CTP + Reduced thioredoxin => H2O + Oxidized thioredoxin + dCTP in the cytosol. ribonucleoside-triphosphate reductase (CTP) (EC 1.17.4.2), encoded by COBRAProtein255 [PAS_chr4_0284].
- UTP + Reduced thioredoxin => H2O + Oxidized thioredoxin + dUTP in the cytosol. ribonucleoside-triphosphate reductase (UTP) (EC 1.17.4.2), encoded by COBRAProtein255 [PAS_chr4_0284].
- ADP + Reduced thioredoxin => H2O + dADP + Oxidized thioredoxin in the cytosol. ribonucleoside-diphosphate reductase (ADP) (EC 1.17.4.1), encoded by (COBRAProtein253 [PAS_chr1-1_0282] and COBRAProtein254 [PAS_chr4_0197]) or COBRAProtein920 [PAS_chr2-1_0209] or COBRAProtein253 [PAS_chr1-1_0282].
- GDP + Reduced thioredoxin => H2O + dGDP + Oxidized thioredoxin in the cytosol. ribonucleoside-diphosphate reductase (GDP) (EC 1.17.4.1), encoded by (COBRAProtein253 [PAS_chr1-1_0282] and COBRAProtein254 [PAS_chr4_0197]) or COBRAProtein920 [PAS_chr2-1_0209] or COBRAProtein253 [PAS_chr1-1_0282].
- UDP + Reduced thioredoxin => H2O + Oxidized thioredoxin + dUDP in the cytosol. ribonucleoside-diphosphate reductase (UDP) (EC 1.17.4.1), encoded by COBRAProtein255 [PAS_chr4_0284] or (COBRAProtein253 [PAS_chr1-1_0282] and COBRAProtein254 [PAS_chr4_0197]).
- H2O + L-Glutamine + 5-Phospho-alpha-D-ribose 1-diphosphate => Diphosphate + L-Glutamate + 5-Phospho-beta-D-ribosylamine in the cytosol. glutamine phosphoribosyldiphosphate amidotransferase (EC 2.4.2.14), encoded by COBRAProtein796 [PAS_chr1-1_0430].
- ATP + Glycine + 5-Phospho-beta-D-ribosylamine => H+ + Phosphate + ADP + N1-(5-Phospho-D-ribosyl)glycinamide in the cytosol. phosphoribosylglycinamide synthase (EC 6.3.4.13), encoded by COBRAProtein904 [PAS_chr3_0770].
- 10-Formyltetrahydrofolate + N1-(5-Phospho-D-ribosyl)glycinamide => H+ + Tetrahydrofolate + N2-Formyl-N1-(5-phospho-D-ribosyl)glycinamide in the cytosol. phosphoribosylglycinamide formyltransferase, irreversible (EC 2.1.2.2), encoded by COBRAProtein780 [PAS_chr2-1_0121].
- H2O + L-Glutamine + ATP + N2-Formyl-N1-(5-phospho-D-ribosyl)glycinamide => H+ + Phosphate + L-Glutamate + ADP + 2-(Formamido)-N1-(5-phospho-D-ribosyl)acetamidine in the cytosol. phosphoribosylformylglycinamidine synthase (EC 6.3.5.3), encoded by COBRAProtein907 [PAS_chr1-4_0551].
- ATP + 2-(Formamido)-N1-(5-phospho-D-ribosyl)acetamidine => Phosphate + ADP + 5-amino-1-(5-phospho-D-ribosyl)imidazole in the cytosol. phosphoribosylaminoimidazole synthase (EC 6.3.3.1), encoded by COBRAProtein780 [PAS_chr2-1_0121] or COBRAProtein904 [PAS_chr3_0770].
- CO2 + 5-amino-1-(5-phospho-D-ribosyl)imidazole => H+ + 5-amino-1-(5-phospho-D-ribosyl)imidazole-4-carboxylate in the cytosol. phosphoribosylaminoimidazole carboxylase (EC 4.1.1.21), encoded by COBRAProtein662 [PAS_chr3_0085].
- ATP + L-Aspartate + 5-amino-1-(5-phospho-D-ribosyl)imidazole-4-carboxylate => 2 H+ + Phosphate + ADP + (S)-2-[5-Amino-1-(5-phospho-D-ribosyl)imidazole-4-carboxamido]succinate in the cytosol. phosphoribosylaminoimidazolesuccinocarboxamide synthase (EC 6.3.2.6), encoded by COBRAProtein906 [PAS_chr1-4_0450].
- (S)-2-[5-Amino-1-(5-phospho-D-ribosyl)imidazole-4-carboxamido]succinate => Fumarate + 5-Amino-1-(5-Phospho-D-ribosyl)imidazole-4-carboxamide in the cytosol. adenylosuccinate lyase (EC 4.3.2.2), encoded by COBRAProtein657 [PAS_chr2-2_0329].
- 10-Formyltetrahydrofolate + 5-Amino-1-(5-Phospho-D-ribosyl)imidazole-4-carboxamide => Tetrahydrofolate + 5-Formamido-1-(5-phospho-D-ribosyl)imidazole-4-carboxamide in the cytosol. phosphoribosylaminoimidazolecarboxamide formyltransferase (EC 2.1.2.3), encoded by COBRAProtein661 [PAS_chr2-1_0660].
- 5-Formamido-1-(5-phospho-D-ribosyl)imidazole-4-carboxamide => H2O + IMP in the cytosol. IMP cyclohydrolase (EC 2.1.2.3), encoded by COBRAProtein661 [PAS_chr2-1_0660].
- 2 H2O + GTP => 2 H+ + 2 Phosphate + GMP in the cytosol. GTP diphosphohydrolase (EC 3.6.1.19), encoded by COBRAProtein39 [PAS_chr1-1_0063] or COBRAProtein473 [PAS_chr3_1255].
- H2O + GDP => H+ + Phosphate + GMP in the cytosol. nucleoside-diphosphatase (GDP) (EC 3.6.1.5, 3.6.1.6, 3.6.1.42), encoded by COBRAProtein39 [PAS_chr1-1_0063] or COBRAProtein854 [PAS_chr2-2_0017].
- ATP + GDP => ADP + GTP in the cytosol. nucleoside-diphosphate kinase (ATP:GDP) (EC 2.7.4.6), encoded by COBRAProtein38 [PAS_chr2-2_0059] or COBRAProtein855 [PAS_chr2-1_0769].
- ATP + UDP => ADP + UTP in the cytosol. nucleoside-diphosphate kinase (ATP:UDP) (EC 2.7.4.6), encoded by COBRAProtein38 [PAS_chr2-2_0059].
- H2O + UTP => H+ + Phosphate + UDP in the cytosol. nucleoside-triphosphatase (UTP) (EC 3.6.1.5), encoded by COBRAProtein39 [PAS_chr1-1_0063].
- H2O + L-Glutamine + ATP + UTP => 2 H+ + Phosphate + L-Glutamate + ADP + CTP in the cytosol. CTP synthase (glutamine) (EC 6.3.4.2), encoded by COBRAProtein167 [PAS_chr4_0994].
- Ammonium + ATP + UTP => 2 H+ + Phosphate + ADP + CTP in the cytosol. CTP synthase (NH3) (EC 6.3.4.2), encoded by COBRAProtein167 [PAS_chr4_0994].
- 2 H2O + UTP => 2 H+ + 2 Phosphate + UMP in the cytosol. UTP diphosphohydrolase (EC 3.6.1.19), encoded by COBRAProtein39 [PAS_chr1-1_0063] or COBRAProtein473 [PAS_chr3_1255].
- H2O + CMP => Phosphate + Cytidine in the cytosol. 5'-nucleotidase (CMP) (EC 3.1.3.5), encoded by COBRAProtein237 [PAS_chr1-3_0130].
- H2O + Cytidine => Cytosine + D-Ribose in the cytosol. Cytidine hydrolase (EC 3.2.2.8), no gene assigned.
- ATP + Cytidine => H+ + ADP + CMP in the cytosol. cytidine kinase (ATP) (EC 2.7.1.48), encoded by COBRAProtein374 [PAS_chr2-1_0770].
- H2O + H+ + Cytidine => Ammonium + Uridine in the cytosol. cytidine deaminase (EC 3.5.4.5), encoded by COBRAProtein170 [PAS_chr3_0726].
- GTP + Cytidine => H+ + GDP + CMP in the cytosol. cytidine kinase (GTP) (EC 2.7.1.48), encoded by COBRAProtein374 [PAS_chr2-1_0770].
- H2O + ITP => H+ + Phosphate + IDP in the cytosol. nucleoside-triphosphatase (ITP) (EC 3.6.5.6), encoded by COBRAProtein39 [PAS_chr1-1_0063].
- H2O + IDP => H+ + Phosphate + IMP in the cytosol. nucleoside-diphosphatase (IDP) (EC 3.6.4.9), encoded by COBRAProtein39 [PAS_chr1-1_0063].
- AMP + ITP <=> ADP + IDP in the cytosol. adentylate kinase (ITP), encoded by COBRAProtein121 [PAS_chr3_0257].
- ATP + IDP => ADP + ITP in the cytosol. nucleoside-diphosphate kinase (ATP:IDP) (EC 2.7.4.6), encoded by COBRAProtein38 [PAS_chr2-2_0059].